Receptor: A0A0A6YW76
Organism: Mus musculus

Ligands in cell-cell communication lists:
1. Dag1 (Dystroglycan 1): listed by OmniPath ligrecextra; PMID 30758284